Regulator: TFF1 (trefoil factor 1)
Species: Homo sapiens
Database: CollecTRI2
Regulator class: other regulator or complex
Content: signed links from curated resources and from text mining of abstracts (ExTRI2); counts in brackets are statements of an increase or a decrease

Targets with no sign in the literature, given a positive sign by the database's default rules (1):
- KISS1 (KiSS-1 metastasis suppressor): NTNU Curated; PMID 21672609
